sodium arsenate (part 2 of 5)
Homo sapiens, Comparative Toxicogenomics Database, MeSH C009277

- [sodium arsenate results in increased abundance of Arsenic] which results in increased expression of CHORDC1 mRNA (PMID 32525701)
- [sodium arsenate results in increased abundance of arsenic acid] which results in increased expression of CITED2 mRNA (PMID 38630284)
- [sodium arsenate results in increased abundance of Arsenic] which results in increased expression of CKS2 mRNA (PMID 32525701)
- [sodium arsenate results in increased abundance of Arsenic] which results in decreased expression of CLBA1 mRNA (PMID 32525701)
- [sodium arsenate results in increased abundance of arsenic acid] which results in decreased expression of CLCA4 mRNA (PMID 38630284)
- [sodium arsenate results in increased abundance of Arsenic] which results in increased expression of CLCF1 mRNA (PMID 32525701)
- [sodium arsenate results in increased abundance of Arsenic] which results in decreased expression of CLDN1 mRNA (PMID 32525701)
- [sodium arsenate results in increased abundance of Arsenic] which results in decreased expression of CLDN23 mRNA (PMID 32525701)
- [sodium arsenate results in increased abundance of Arsenic] which results in increased expression of CMBL mRNA (PMID 32525701)
- [sodium arsenate results in increased abundance of Arsenic] which results in increased expression of CMTM4 mRNA (PMID 32525701)
- [sodium arsenate results in increased abundance of Arsenic] which results in increased expression of CMTM7 mRNA (PMID 32525701)
- [sodium arsenate results in increased abundance of Arsenic] which results in decreased expression of CNFN mRNA (PMID 32525701)
- [sodium arsenate results in increased abundance of Arsenic] which results in increased expression of CNTNAP2 mRNA (PMID 32525701)
- [sodium arsenate results in increased abundance of Arsenic] which results in decreased expression of COL1A2 mRNA (PMID 32525701)
- [sodium arsenate results in increased abundance of Arsenic] which results in decreased expression of COL5A2 mRNA (PMID 32525701)
- [sodium arsenate results in increased abundance of Arsenic] which results in decreased expression of COL8A1 mRNA (PMID 32525701)
- [sodium arsenate results in increased abundance of Arsenic] which results in decreased expression of COL8A2 mRNA (PMID 32525701)
- [sodium arsenate results in increased abundance of Arsenic] which results in decreased expression of COMTD1 mRNA (PMID 32525701)
- nobiletin inhibits the reaction [sodium arsenate results in decreased expression of COX5A protein] (PMID 38348393)
- [sodium arsenate results in increased abundance of Arsenic] which results in decreased expression of COXFA4L3 mRNA (PMID 32525701)
- [sodium arsenate results in increased abundance of Arsenic] which results in decreased expression of CPE mRNA (PMID 32525701)
- [sodium arsenate results in increased abundance of Arsenic] which results in increased expression of CPNE8 mRNA (PMID 32525701)
- [sodium arsenate results in increased abundance of Arsenic] which results in decreased expression of CRABP2 mRNA (PMID 32525701)
- [sodium arsenate results in increased abundance of Arsenic] which results in decreased expression of CRACDL mRNA (PMID 32525701)
- [sodium arsenate results in increased abundance of Arsenic] which results in increased expression of CRCP mRNA (PMID 32525701)
- [sodium arsenate results in increased abundance of Arsenic] which results in increased expression of CREBRF mRNA (PMID 32525701)
- [sodium arsenate results in increased abundance of Arsenic] which results in decreased expression of CRIP1 mRNA (PMID 32525701)
- [sodium arsenate results in increased abundance of Arsenic] which results in decreased expression of CRISPLD2 mRNA (PMID 32525701)
- [sodium arsenate results in increased abundance of Arsenic] which results in decreased expression of CRNDE mRNA (PMID 32525701)
- [sodium arsenate results in increased abundance of Arsenic] which results in decreased expression of CRNN mRNA (PMID 32525701)
- [sodium arsenate results in increased abundance of Arsenic] which results in increased expression of CSF2 mRNA (PMID 32525701)
- [sodium arsenate results in increased abundance of Arsenic] which results in increased expression of CSGALNACT2 mRNA (PMID 32525701)
- nobiletin inhibits the reaction [sodium arsenate results in decreased expression of CSNK2A2 protein] (PMID 38348393)
- [sodium arsenate results in increased abundance of Arsenic] which results in increased expression of CSRP2 mRNA (PMID 32525701)
- [sodium arsenate results in increased abundance of Arsenic] which results in decreased expression of CST6 mRNA (PMID 32525701)
- [sodium arsenate results in increased abundance of Arsenic] which results in increased expression of CTNNAL1 mRNA (PMID 32525701)
- nobiletin inhibits the reaction [sodium arsenate results in decreased expression of CTNNB1 protein] (PMID 38348393)
- [sodium arsenate results in increased abundance of Arsenic] which results in increased expression of CTSB mRNA (PMID 32525701)
- [sodium arsenate results in increased abundance of Arsenic] which results in increased expression of CUX2 mRNA (PMID 32525701)
- [sodium arsenate results in increased abundance of Arsenic] which results in decreased expression of CWH43 mRNA (PMID 32525701)
- [sodium arsenate results in increased abundance of Arsenic] which results in decreased expression of CYB5A mRNA (PMID 32525701)
- [sodium arsenate results in increased abundance of Arsenic] which results in decreased expression of CYB5D2 mRNA (PMID 32525701)
- [sodium arsenate results in increased abundance of Arsenic] which results in decreased expression of CYFIP2 mRNA (PMID 32525701)
- [sodium arsenate results in increased abundance of Arsenic] which results in decreased expression of CYP1B1 mRNA (PMID 32525701)
- [sodium arsenate results in increased abundance of Arsenic] which results in decreased expression of CYP2C18 mRNA (PMID 32525701)
- [sodium arsenate results in increased abundance of Arsenic] which results in decreased expression of CYP3A5 mRNA (PMID 32525701)
- [sodium arsenate results in increased abundance of Arsenic] which results in decreased expression of CYP4F12 mRNA (PMID 32525701)
- [sodium arsenate results in increased abundance of Arsenic] which results in decreased expression of CYP4F22 mRNA (PMID 32525701)
- [sodium arsenate results in increased abundance of Arsenic] which results in decreased expression of CYSRT1 mRNA (PMID 32525701)
- [sodium arsenate results in increased abundance of Arsenic] which results in increased expression of CYTOR mRNA (PMID 32525701)
- [sodium arsenate results in increased abundance of Arsenic] which results in decreased expression of CYYR1 mRNA (PMID 32525701)
- [sodium arsenate results in increased abundance of Arsenic] which results in decreased expression of DAAM1 mRNA (PMID 32525701)
- [sodium arsenate results in increased abundance of Arsenic] which results in increased expression of DAB2 mRNA (PMID 32525701)
- nobiletin inhibits the reaction [sodium arsenate results in decreased expression of DAP3 protein] (PMID 38348393)
- [sodium arsenate results in increased abundance of Arsenic] which results in decreased expression of DAPK1 mRNA (PMID 32525701)
- [sodium arsenate results in increased abundance of Arsenic] which results in decreased expression of DBI mRNA (PMID 32525701)
- nobiletin inhibits the reaction [sodium arsenate results in decreased expression of DBNL protein] (PMID 38348393)
- nobiletin inhibits the reaction [sodium arsenate results in decreased expression of DBT protein] (PMID 38348393)
- [sodium arsenate results in increased abundance of Arsenic] which results in increased expression of DCBLD2 mRNA (PMID 32525701)
- nobiletin inhibits the reaction [sodium arsenate results in decreased expression of DCTN1 protein] (PMID 38348393)
- nobiletin inhibits the reaction [sodium arsenate results in decreased expression of DCTN6 protein] (PMID 38348393)
- [sodium arsenate results in increased abundance of arsenic acid] which results in increased expression of DDIT3 protein (PMID 38630284)
- nobiletin inhibits the reaction [sodium arsenate results in decreased expression of DECR1 protein] (PMID 38348393)
- [sodium arsenate results in increased abundance of Arsenic] which results in decreased expression of DEFB1 mRNA (PMID 32525701)
- [sodium arsenate results in increased abundance of Arsenic] which results in decreased expression of DEGS1 mRNA (PMID 32525701)
- [sodium arsenate results in increased abundance of Arsenic] which results in increased expression of DEPDC1B mRNA (PMID 32525701)
- [sodium arsenate results in increased abundance of Arsenic] which results in decreased expression of DET1 mRNA (PMID 32525701)
- nobiletin inhibits the reaction [sodium arsenate results in decreased expression of DHODH protein] (PMID 38348393)
- [sodium arsenate results in increased abundance of arsenic acid] which results in decreased expression of DHRS11 mRNA (PMID 38630284)
- nobiletin inhibits the reaction [sodium arsenate results in decreased expression of DHRS2 protein] (PMID 38348393)
- [sodium arsenate results in increased abundance of Arsenic] which results in decreased expression of DHRS9 mRNA (PMID 32525701)
- [sodium arsenate results in increased abundance of Arsenic] which results in decreased expression of DHX32 mRNA (PMID 32525701)
- [sodium arsenate results in increased abundance of Arsenic] which results in decreased expression of DIO2 mRNA (PMID 32525701)
- [sodium arsenate results in increased abundance of Arsenic] which results in increased expression of DLL1 mRNA (PMID 32525701)
- [sodium arsenate results in increased abundance of Arsenic] which results in decreased expression of DLX3 mRNA (PMID 32525701)
- [sodium arsenate results in increased abundance of Arsenic] which results in decreased expression of DMKN mRNA (PMID 32525701)
- [sodium arsenate results in increased abundance of Arsenic] which results in increased expression of DMWD mRNA (PMID 32525701)
- [sodium arsenate results in increased abundance of Arsenic] which results in decreased expression of DNAJC19 mRNA (PMID 32525701)
- [sodium arsenate results in increased abundance of Arsenic] which results in decreased expression of DNASE1L2 mRNA (PMID 32525701)
- [sodium arsenate results in increased abundance of Arsenic] which results in increased expression of DPP7 mRNA (PMID 32525701)
- [sodium arsenate results in increased abundance of Arsenic] which results in increased expression of DPYSL4 mRNA (PMID 32525701)
- [sodium arsenate results in increased abundance of Arsenic] which results in decreased expression of DSC1 mRNA (PMID 32525701)
- [sodium arsenate results in increased abundance of Arsenic] which results in decreased expression of DSC2 mRNA (PMID 32525701)
- [sodium arsenate results in increased abundance of Arsenic] which results in decreased expression of DSG1 mRNA (PMID 32525701)
- [sodium arsenate results in increased abundance of arsenic acid] which results in increased expression of DUSP1 mRNA (PMID 38630284)
- [sodium arsenate results in increased abundance of Arsenic] which results in increased expression of DUSP10 mRNA (PMID 32525701)
- [sodium arsenate results in increased abundance of Arsenic] which results in decreased expression of DYNLRB2 mRNA (PMID 32525701)
- [sodium arsenate results in increased abundance of Arsenic] which results in decreased expression of E2F2 mRNA (PMID 32525701)
- [sodium arsenate results in increased abundance of Arsenic] which results in increased expression of E2F3 mRNA (PMID 32525701)
- nobiletin inhibits the reaction [sodium arsenate results in increased expression of ECHS1 protein] (PMID 38348393)
- nobiletin inhibits the reaction [sodium arsenate results in decreased expression of ECI2 protein] (PMID 38348393)
- [sodium arsenate results in increased abundance of Arsenic] which results in decreased expression of EFNB3 mRNA (PMID 32525701)
- [sodium arsenate results in increased abundance of Arsenic] which results in decreased expression of EFS mRNA (PMID 32525701)
- [sodium arsenate results in increased abundance of Arsenic] which results in decreased expression of EGR3 mRNA (PMID 32525701)
- [sodium arsenate results in increased abundance of Arsenic] which results in decreased expression of EIF4E3 mRNA (PMID 32525701)
- [sodium arsenate results in increased abundance of Arsenic] which results in increased expression of EIF5A2 mRNA (PMID 32525701)
- [sodium arsenate results in increased abundance of Arsenic] which results in decreased expression of ELMOD1 mRNA (PMID 32525701)
- [sodium arsenate results in increased abundance of Arsenic] which results in decreased expression of ELOVL1 mRNA (PMID 32525701)
- [sodium arsenate results in increased abundance of Arsenic] which results in decreased expression of ELOVL4 mRNA (PMID 32525701)
- [sodium arsenate results in increased abundance of Arsenic] which results in increased expression of ENO2 mRNA (PMID 32525701)
- [sodium arsenate results in increased abundance of Arsenic] which results in decreased expression of ENSA mRNA (PMID 32525701)
- [sodium arsenate results in increased abundance of Arsenic] which results in decreased expression of EPHA1 mRNA (PMID 32525701)
- [sodium arsenate results in increased abundance of Arsenic] which results in increased expression of EPHA2 mRNA (PMID 32525701)
- [sodium arsenate results in increased abundance of Arsenic] which results in decreased expression of EPHA4 mRNA (PMID 32525701)
- [sodium arsenate results in increased abundance of Arsenic] which results in decreased expression of EPHB6 mRNA (PMID 32525701)
- [sodium arsenate results in increased abundance of Arsenic] which results in decreased expression of EPHX3 mRNA (PMID 32525701)
- 2-amino-3-(4'-N,N-bis(2-chloroethyl)amino)phenylpropionic acid N-oxide inhibits the reaction [sodium arsenate results in increased expression of EPO mRNA] (PMID 36513130)
- 2-amino-3-(4'-N,N-bis(2-chloroethyl)amino)phenylpropionic acid N-oxide inhibits the reaction [sodium arsenate results in increased expression of EPO protein] (PMID 36513130)
- 6-chloro-2,3,4,9-tetrahydro-1H-carbazole-1-carboxamide inhibits the reaction [sodium arsenate results in decreased expression of EPO mRNA] (PMID 38876227)
- EPO protein affects the susceptibility to sodium arsenate (PMID 36513130)
- Oxygen deficiency inhibits the reaction [sodium arsenate results in decreased expression of EPO mRNA] (PMID 38876227)
- Pyocyanine inhibits the reaction [sodium arsenate results in decreased expression of EPO mRNA] (PMID 38876227)
- sodium arsenate inhibits the reaction [Oxygen deficiency results in increased abundance of EPO protein] (PMID 38876227)
- sodium arsenate results in increased expression of and results in increased secretion of EPO protein (PMID 36513130)
- tempol inhibits the reaction [sodium arsenate results in increased expression of EPO mRNA] (PMID 36513130)
- tempol inhibits the reaction [sodium arsenate results in increased expression of EPO protein] (PMID 36513130)
- EPOR protein affects the susceptibility to sodium arsenate (PMID 36513130)
- [sodium arsenate results in increased abundance of Arsenic] which results in decreased expression of ERBB2 mRNA (PMID 32525701)
- [sodium arsenate results in increased abundance of Arsenic] which results in decreased expression of ERBB3 mRNA (PMID 32525701)
- [sodium arsenate results in increased abundance of Arsenic] which results in decreased expression of EREG mRNA (PMID 32525701)
- [sodium arsenate results in increased abundance of Arsenic] which results in increased expression of ERO1A mRNA (PMID 32525701)
- nobiletin inhibits the reaction [sodium arsenate results in decreased expression of ETFA protein] (PMID 38348393)
- [sodium arsenate results in increased abundance of Arsenic] which results in decreased expression of ETFB mRNA (PMID 32525701)
- [sodium arsenate results in increased abundance of Arsenic] which results in decreased expression of ETFDH mRNA (PMID 32525701)
- [sodium arsenate results in increased abundance of Arsenic] which results in increased expression of ETS1 mRNA (PMID 32525701)
- [sodium arsenate results in increased abundance of Arsenic] which results in increased expression of F2R mRNA (PMID 32525701)
- [sodium arsenate results in increased abundance of Arsenic] which results in decreased expression of FABP5 mRNA (PMID 32525701)
- [sodium arsenate results in increased abundance of Arsenic] which results in decreased expression of FABP5P1 mRNA (PMID 32525701)
- [sodium arsenate results in increased abundance of Arsenic] which results in decreased expression of FABP5P2 mRNA (PMID 32525701)
- [sodium arsenate results in increased abundance of Arsenic] which results in decreased expression of FABP5P9 mRNA (PMID 32525701)
- [sodium arsenate results in increased abundance of Arsenic] which results in increased expression of FADS1 mRNA (PMID 32525701)
- [sodium arsenate results in increased abundance of arsenic acid] which results in increased expression of FADS3 mRNA (PMID 38630284)
- [sodium arsenate results in increased abundance of Arsenic] which results in increased expression of FAM210A mRNA (PMID 32525701)
- [sodium arsenate results in increased abundance of Arsenic] which results in decreased expression of FAM25A mRNA (PMID 32525701)
- [sodium arsenate results in increased abundance of Arsenic] which results in decreased expression of FAM25EP mRNA (PMID 32525701)
- [sodium arsenate results in increased abundance of Arsenic] which results in decreased expression of FAM43A mRNA (PMID 32525701)
- [sodium arsenate results in increased abundance of Arsenic] which results in increased expression of FAM72B mRNA (PMID 32525701)
- [sodium arsenate results in increased abundance of Arsenic] which results in decreased expression of FAM83C mRNA (PMID 32525701)
- [sodium arsenate results in increased abundance of Arsenic] which results in decreased expression of FAM86C1P mRNA (PMID 32525701)
- [sodium arsenate results in increased abundance of Arsenic] which results in decreased expression of FBLN2 mRNA (PMID 32525701)
- [sodium arsenate results in increased abundance of Arsenic] which results in decreased expression of FBXO3 mRNA (PMID 32525701)
- [sodium arsenate results in increased abundance of Arsenic] which results in increased expression of FBXO32 mRNA (PMID 32525701)
- [sodium arsenate results in increased abundance of Arsenic] which results in decreased expression of FBXO4 mRNA (PMID 32525701)
- nobiletin inhibits the reaction [sodium arsenate results in decreased expression of FDXR protein] (PMID 38348393)
- nobiletin inhibits the reaction [sodium arsenate results in increased expression of FERMT2 protein] (PMID 38348393)
- [sodium arsenate results in increased abundance of Arsenic] which results in decreased expression of FETUB mRNA (PMID 32525701)
- [sodium arsenate results in increased abundance of Arsenic] which results in decreased expression of FGD2 mRNA (PMID 32525701)
- [sodium arsenate results in increased abundance of Arsenic] which results in decreased expression of FGFR3 mRNA (PMID 32525701)
- [sodium arsenate results in increased abundance of Arsenic] which results in increased expression of FGGY mRNA (PMID 32525701)
- nobiletin inhibits the reaction [sodium arsenate results in decreased expression of FH protein] (PMID 38348393)
- [sodium arsenate results in increased abundance of Arsenic] which results in decreased expression of FILIP1L mRNA (PMID 32525701)
- [sodium arsenate results in increased abundance of Arsenic] which results in increased expression of FLCN mRNA (PMID 32525701)
- [sodium arsenate results in increased abundance of Arsenic] which results in decreased expression of FLG mRNA (PMID 32525701)
- [sodium arsenate results in increased abundance of Arsenic] which results in decreased expression of FLG2 mRNA (PMID 32525701)
- [sodium arsenate results in increased abundance of Arsenic] which results in decreased expression of FMO2 mRNA (PMID 32525701)
- [sodium arsenate results in increased abundance of Arsenic] which results in increased expression of FOLR3 mRNA (PMID 32525701)
- [sodium arsenate results in increased abundance of Arsenic] which results in increased expression of FOSL1 mRNA (PMID 32525701)
- [sodium arsenate results in increased abundance of Arsenic] which results in increased expression of FOXA1 mRNA (PMID 32525701)
- [sodium arsenate results in increased abundance of Arsenic] which results in increased expression of FOXD1 mRNA (PMID 32525701)
- [sodium arsenate results in increased abundance of Arsenic] which results in decreased expression of FRMPD1 mRNA (PMID 32525701)
- [sodium arsenate results in increased abundance of Arsenic] which results in increased expression of FTH1 mRNA (PMID 32525701)
- [sodium arsenate results in increased abundance of Arsenic] which results in increased expression of FTH1P11 mRNA (PMID 32525701)
- [sodium arsenate results in increased abundance of Arsenic] which results in increased expression of FTH1P16 mRNA (PMID 32525701)
- [sodium arsenate results in increased abundance of Arsenic] which results in increased expression of FTH1P2 mRNA (PMID 32525701)
- [sodium arsenate results in increased abundance of Arsenic] which results in increased expression of FTH1P20 mRNA (PMID 32525701)
- [sodium arsenate results in increased abundance of Arsenic] which results in increased expression of FTH1P3 mRNA (PMID 32525701)
- [sodium arsenate results in increased abundance of Arsenic] which results in increased expression of FTH1P8 mRNA (PMID 32525701)
- [sodium arsenate results in increased abundance of arsenic acid] which results in increased expression of FTL mRNA (PMID 38630284)
- [sodium arsenate results in increased abundance of Arsenic] which results in increased expression of FTL mRNA (PMID 32525701)
- [sodium arsenate results in increased abundance of Arsenic] which results in increased expression of FTLP2 mRNA (PMID 32525701)
- nobiletin inhibits the reaction [sodium arsenate results in decreased expression of FUS protein] (PMID 38348393)
- [sodium arsenate results in increased abundance of Arsenic] which results in increased expression of G0S2 mRNA (PMID 32525701)
- [sodium arsenate results in increased abundance of Arsenic] which results in increased expression of G6PD mRNA (PMID 32525701)
- nobiletin inhibits the reaction [sodium arsenate results in decreased expression of GABPA protein] (PMID 38348393)
- [sodium arsenate results in increased abundance of Arsenic] which results in decreased expression of GABRA6 mRNA (PMID 32525701)
- [sodium arsenate results in increased abundance of Arsenic] which results in increased expression of GAPDHP72 mRNA (PMID 32525701)
- [sodium arsenate results in increased abundance of Arsenic] which results in decreased expression of GAS1 mRNA (PMID 32525701)
- nobiletin inhibits the reaction [sodium arsenate results in increased expression of GATB protein] (PMID 38348393)
- [sodium arsenate results in increased abundance of Arsenic] which results in decreased expression of GBP1 mRNA (PMID 32525701)
- [sodium arsenate results in increased abundance of Arsenic] which results in decreased expression of GBP2 mRNA (PMID 32525701)
- [sodium arsenate results in increased abundance of Arsenic] which results in increased expression of GCLC mRNA (PMID 32525701, 33434570)
- [sodium arsenate results in increased abundance of Arsenic] which results in increased expression of GCLC protein (PMID 33434570)
- [sodium arsenate results in increased abundance of Arsenic] which results in increased expression of GCLM mRNA (PMID 32525701, 33434570)
- [sodium arsenate results in increased abundance of Arsenic] which results in increased expression of GCLM protein (PMID 33434570)
- [sodium arsenate results in increased abundance of Arsenic] which results in decreased expression of GDPD3 mRNA (PMID 32525701)
- [sodium arsenate results in increased abundance of Arsenic] which results in decreased expression of GGACT mRNA (PMID 32525701)
- [sodium arsenate results in increased abundance of Arsenic] which results in decreased expression of GGCT mRNA (PMID 32525701)
- [sodium arsenate results in increased abundance of Arsenic] which results in decreased expression of GGT6 mRNA (PMID 32525701)
- [sodium arsenate results in increased abundance of Arsenic] which results in decreased expression of GJB6 mRNA (PMID 32525701)
- nobiletin inhibits the reaction [sodium arsenate results in decreased expression of GLDC protein] (PMID 38348393)
- [sodium arsenate results in increased abundance of Arsenic] which results in decreased expression of GM2A mRNA (PMID 32525701)
- [sodium arsenate results in increased abundance of Arsenic] which results in increased expression of GNPDA1 mRNA (PMID 32525701)
- [sodium arsenate results in increased abundance of Arsenic] which results in increased expression of GOLGA8K mRNA (PMID 32525701)
- [sodium arsenate results in increased abundance of Arsenic] which results in decreased expression of GPC4 mRNA (PMID 32525701)
- [sodium arsenate results in increased abundance of Arsenic] which results in decreased expression of GPD1L mRNA (PMID 32525701)
- [sodium arsenate results in increased abundance of Arsenic] which results in decreased expression of GPNMB mRNA (PMID 32525701)
- [sodium arsenate results in increased abundance of arsenic acid] which results in decreased expression of GPR141 mRNA (PMID 38630284)
- [sodium arsenate results in increased abundance of Arsenic] which results in decreased expression of GPR15LG mRNA (PMID 32525701)
- [sodium arsenate results in increased abundance of Arsenic] which results in increased expression of GPX2 mRNA (PMID 32525701)
- [sodium arsenate results in increased abundance of Arsenic] which results in decreased expression of GRHL3 mRNA (PMID 32525701)
- [sodium arsenate results in increased abundance of Arsenic] which results in decreased expression of GSDMA mRNA (PMID 32525701)
- [sodium arsenate results in increased abundance of Arsenic] which results in decreased expression of GSDMC mRNA (PMID 32525701)
- nobiletin inhibits the reaction [sodium arsenate results in decreased expression of GSR protein] (PMID 38348393)
- [sodium arsenate results in increased abundance of Arsenic] which results in increased expression of GSR mRNA (PMID 33434570)
- [sodium arsenate results in increased abundance of Arsenic] which results in increased expression of GSR protein (PMID 33434570)
- [sodium arsenate results in increased abundance of Arsenic] which results in decreased expression of GSTA4 mRNA (PMID 32525701)
- [sodium arsenate results in increased abundance of Arsenic] which results in increased expression of GSTO1 mRNA (PMID 33434570)
